MNXR169008: reaction in the MetaNetX namespace

Reaction: Co(I)-[methylated-thiol-specific corrinoid protein] (MNXM1090364) + methanethiol (MNXM652) = methyl-Co(III)-[methylated-thiol-specific corrinoid protein] (MNXM1090365) + hydrogen sulfide (MNXM1366460)
Not balanced or not checked.
Compounds:
- Co(I)-[methylated-thiol-specific corrinoid protein] (MNXM1090364; rheaG:11761)
- methanethiol (MNXM652; chebi:16007), CH4S, charge 0, SMILES [H]SC([H])([H])[H]
- methyl-Co(III)-[methylated-thiol-specific corrinoid protein] (MNXM1090365; rheaG:11762)
- hydrogen sulfide (MNXM1366460; chebi:29919), HS, charge -1, SMILES [H][S-]

The same reaction in each source database:
- Rhea 47188: Co(I)-[methylated-thiol-specific corrinoid protein] + methanethiol = methyl-Co(III)-[methylated-thiol-specific corrinoid protein] + hydrogen sulfide
